MNXR160155: reaction in the MetaNetX namespace

Reaction: Octadecanoic acid + 8 FAD + ATP + 9 CoA + 8 NAD(+) = 8 NADH + 9 acetyl-CoA + 8 FADH2 + diphosphate + AMP
Not balanced or not checked.
Compounds:
- Octadecanoic acid (MNXM1093478; biggM:octadecacid)
- FAD (MNXM1364149; chebi:57692), C27H33N9O15P2, charge 0, SMILES CC1=CC2=C(C=C1C)N(C[C@H](O)[C@H](O)[C@H](O)COP(=O)(O)OP(=O)(O)OC[C@H]1O[C@@H](N3C=NC4=C3N=CN=C4N)[C@H](O)[C@@H]1O)C1=NC(=O)NC(=O)C1=N2
- ATP (MNXM3; chebi:30616), C10H12N5O13P3, charge -4, SMILES NC1=NC=NC2=C1N=CN2[C@@H]1O[C@H](COP(=O)([O-])OP(=O)([O-])OP(=O)([O-])[O-])[C@@H](O)[C@H]1O
- CoA (MNXM727276; chebi:57287), C21H32N7O16P3S, charge -4, SMILES CC(C)(COP(=O)([O-])OP(=O)([O-])OC[C@H]1O[C@@H](N2C=NC3=C2N=CN=C3N)[C@H](O)[C@@H]1OP(=O)([O-])[O-])[C@@H](O)C(=O)NCCC(=O)NCCS
- NAD(+) (MNXM8; chebi:57540), C21H26N7O14P2, charge -1, SMILES NC(=O)C1=CC=C[N+]([C@@H]2O[C@H](COP(=O)([O-])OP(=O)([O-])OC[C@H]3O[C@@H](N4C=NC5=C4N=CN=C5N)[C@H](O)[C@@H]3O)[C@@H](O)[C@H]2O)=C1
- NADH (MNXM10; chebi:57945), C21H27N7O14P2, charge -2, SMILES NC(=O)C1=CN([C@@H]2O[C@H](COP(=O)([O-])OP(=O)([O-])OC[C@H]3O[C@@H](N4C=NC5=C4N=CN=C5N)[C@H](O)[C@@H]3O)[C@@H](O)[C@H]2O)C=CC1
- acetyl-CoA (MNXM1104266; chebi:57288), C23H34N7O17P3S, charge -4, SMILES CC(=O)SCCNC(=O)CCNC(=O)[C@H](O)C(C)(C)COP(=O)([O-])OP(=O)([O-])OC[C@H]1O[C@@H](N2C=NC3=C2N=CN=C3N)[C@H](O)[C@@H]1OP(=O)([O-])[O-]
- FADH2 (MNXM1105762; chebi:58307), C27H33N9O15P2, charge -2, SMILES CC1=CC2=C(C=C1C)N(C[C@H](O)[C@H](O)[C@H](O)COP(=O)([O-])OP(=O)([O-])OC[C@H]1O[C@@H](N3C=NC4=C3N=CN=C4N)[C@H](O)[C@@H]1O)C1=C(N2)C(=O)NC(=O)N1
- diphosphate (MNXM11; chebi:33019), HO7P2, charge -3, SMILES [H]OP(=O)([O-])OP(=O)([O-])[O-]
- AMP (MNXM728294; chebi:456215), C10H12N5O7P, charge -2, SMILES NC1=NC=NC2=C1N=CN2[C@@H]1O[C@H](COP(=O)([O-])[O-])[C@@H](O)[C@H]1O

The same reaction in each source database:
- BiGG OCTDECACID: 9 Acetyl-CoA + AMP C10H12N5O7P + 8 Flavin adenine dinucleotide reduced + 8 Nicotinamide adenine dinucleotide - reduced + Diphosphate = ATP C10H12N5O13P3 + 9 Coenzyme A + 8 Flavin adenine dinucleotide oxidized + 8 Nicotinamide adenine dinucleotide + Octadecanoic acid
